Grin2b: innate immunity interactions
Curated in InnateDB. Organism: Mus musculus.

- Pin1 interacts with Grin2b (physical association). anti bait coimmunoprecipitation, hippocampus, PMID 28239767